Organism: Homo sapiens
Source: miRTarBase
Content: experimentally tested microRNA to target interactions; genes are those of the organism named

Weak evidence from HITS-CLIP, PMID 19536157 (1):
LMBRD2

Weak evidence from HITS-CLIP, PMID 23313552 (4):
ZNF446, MANEAL, SLCO3A1, ZNF264

Weak evidence from HITS-CLIP, PMID 23824327 (5):
SH2B3, ODF4, ZNF623, CYB561A3, DRC2

Weak evidence from HITS-CLIP, PMID 24906430 (1):
EP300

Weak evidence from HITS-CLIP, PMID 27418678 (3):
- NFIC (nuclear factor I C)
- LRP2BP (LRP2 binding protein)
- TRARG1 (trafficking regulator of GLUT4 (SLC2A4) 1 (gene/pseudogene))

Weak evidence from HITS-CLIP, PMID 28735896 (1):
- SEMA6D (semaphorin 6D)

Weak evidence from PAR-CLIP, PMID 20371350 (3):
- LSM3 (LSM3 homolog, U6 small nuclear RNA and mRNA degradation associated)
- PIGP (phosphatidylinositol glycan anchor biosynthesis class P)
- TCHHL1 (trichohyalin like 1)

Weak evidence from PAR-CLIP, PMID 21572407 (8):
RPL7L1, FBXO28, HDDC2, ZBTB4, MDM2, ERO1A, SRPRA, CHIC1

Weak evidence from PAR-CLIP, PMID 22012620 (4):
- PHB2 (prohibitin 2)
- PPP1R3B (protein phosphatase 1 regulatory subunit 3B)
- SEPTIN2 (septin 2)
- ZNF552 (zinc finger protein 552)

Weak evidence from PAR-CLIP, PMID 22100165 (2):
FBXW11, IHH

Weak evidence from PAR-CLIP, PMID 23446348 (13):
- ABCB11 (ATP binding cassette subfamily B member 11)
- CEP89 (centrosomal protein 89)
- DNAAF10 (dynein axonemal assembly factor 10)
- EMP1 (epithelial membrane protein 1)
- GRB10 (growth factor receptor bound protein 10)
- KCNMB1 (potassium calcium-activated channel subfamily M regulatory beta subunit 1)
- KIF6 (kinesin family member 6)
- MINDY1 (MINDY lysine 48 deubiquitinase 1)
- MIXL1 (Mix paired-like homeobox)
- MS4A4A (membrane spanning 4-domains A4A)
- SAV1 (salvador family WW domain containing protein 1)
- SBNO1 (strawberry notch homolog 1)
- ZNF460 (zinc finger protein 460)

Weak evidence from PAR-CLIP, PMID 23592263 (32):
- AIDA (axin interactor, dorsalization associated)
- ARF1 (ARF GTPase 1)
- BICD2 (BICD cargo adaptor 2)
- C3orf80 (chromosome 3 open reading frame 80)
- CCDC43 (coiled-coil domain containing 43)
- CDC5L (cell division cycle 5 like)
- CS (citrate synthase)
- CYP11A1 (cytochrome P450 family 11 subfamily A member 1)
- DDX39B (DExD-box helicase 39B)
- E2F2 (E2F transcription factor 2)
- FBLN5 (fibulin 5)
- HMGB1 (high mobility group box 1)
- KCNA5 (potassium voltage-gated channel subfamily A member 5)
- KIAA2013 (KIAA2013)
- LAMC1 (laminin subunit gamma 1)
- MYBL1 (MYB proto-oncogene like 1)
- OLR1 (oxidized low density lipoprotein receptor 1)
- P2RY2 (purinergic receptor P2Y2)
- PACSIN2 (protein kinase C and casein kinase substrate in neurons 2)
- PSMD11 (proteasome 26S subunit, non-ATPase 11)
- RAD21 (RAD21 cohesin complex component)
- SIX3 (SIX homeobox 3)
- SLC71A2 (solute carrier family 71 member 2)
- SLC9A1 (solute carrier family 9 member A1)
- STARD7 (StAR related lipid transfer domain containing 7)
- TOB2 (transducer of ERBB2, 2)
- UCK2 (uridine-cytidine kinase 2)
- UNK (unk zinc finger)
- USP22 (ubiquitin specific peptidase 22)
- WNT7B (Wnt family member 7B)
- XPOT (exportin for tRNA)
- YWHAE (tyrosine 3-monooxygenase/tryptophan 5-monooxygenase activation protein epsilon)

Weak evidence from PAR-CLIP, PMID 23708386 (1):
- USP46 (ubiquitin specific peptidase 46)

Weak evidence from PAR-CLIP, PMID 24398324 (1):
- ABCF2 (ATP binding cassette subfamily F member 2)

Weak evidence from PAR-CLIP, PMID 26701625 (13):
- COL1A1 (collagen type I alpha 1 chain)
- EREG (epiregulin)
- GTF3C1 (general transcription factor IIIC subunit 1)
- HIC2 (HIC ZBTB transcriptional repressor 2)
- LMNB2 (lamin B2)
- MECP2 (methyl-CpG binding protein 2)
- MIDN (midnolin)
- MSN (moesin)
- NPTXR (neuronal pentraxin receptor)
- PLEC (plectin)
- SCD (stearoyl-CoA desaturase)
- SELENON (selenoprotein N)
- SNX11 (sorting nexin 11)

Weak evidence from PAR-CLIP, PMID 27292025 (5):
- EDC3 (enhancer of mRNA decapping 3)
- HCFC1 (host cell factor C1)
- PHLPP2 (PH domain and leucine rich repeat protein phosphatase 2)
- EIF4EBP2 (eukaryotic translation initiation factor 4E binding protein 2)
- CORO7 (coronin 7)

microRNA: hsa-miR-4433b-3p
